Polypeptide chain elongation in Neisseria gonorrhoeae (strain ATCC 700825 / FA 1090)

Class: Protein biosynthesis

Member: Elongation factor P, gene efp (NGO_0936), UniProt Q5F856
  Location: Cytoplasm
  Function: Involved in peptide bond synthesis. Stimulates efficient translation and peptide-bond synthesis on native or reconstituted 70S ribosomes in vitro. Probably functions indirectly by altering the affinity of the ribosome for aminoacyl-tRNA, thus increasing their reactivity as acceptors for peptidyl transferase.
  Evidence for the pathway: by sequence model
